Automatic matches of the figure's words to Homo sapiens gene names (unchecked): FUT3, DDR1, CCNH, CDK7, HMGA2, OXA1L, ROM1, LRRC15, KAT2B

Caption: Functional analysis of GO enrichment of iWAT differentially Kla-upregulated protein. (A) iWAT Kla-upregulated protein enriched citrate cycle pathway; (B) iWAT Kla-upregulated protein enriched pyruvate metabolic pathway; (C) iWAT Kla-upregulated protein enriched glycolysis/gluconeogenesis pathway; and (D) iWAT Kla-upregulated protein enriched oxidative phosphorylation pathway. The names of the proteins in the red squares are Kla up-regulated proteins. The original KEGG pathway diagram can be viewed at www.kegg.jp
Paper: High-Intensity Interval Training Induces Protein Lactylation in Different Tissues of Mice with Specificity and Time Dependence. Wenhua Huang, et al. Metabolites. 2023 May;13(5). PMC10222208, F9
Pathway figure: Functional analysis of GO enrichment of iWAT differentially Kla-upregulated protein
